RNA Caps
Homo sapiens, Comparative Toxicogenomics Database, MeSH D012315

RNA Caps binds to protein:
- EIF4E (PMID 27592390)

Interactions in context:
- 7-methylguanosine-5'-monophosphate inhibits the reaction [RNA Caps binds to EIF4E protein] (PMID 27592390)
- 7-methylguanosine triphosphate inhibits the reaction [RNA Caps binds to EIF4E protein] (PMID 27592390)
- Guanosine analog inhibits the reaction [RNA Caps binds to EIF4E protein] (PMID 27592390)
- Quinolones inhibits the reaction [RNA Caps binds to EIF4E protein] (PMID 27592390)
- Sulfonamides inhibits the reaction [RNA Caps binds to EIF4E protein] (PMID 27592390)
